Olfr1415 (MGI:MGI:3031249)
GO-CAM causal activity model. Organism: Mus musculus.

Annotated activities:
- Or6b2b acts causally upstream of or within G protein-coupled receptor signaling pathway [PMID 14611657]
- Or6b2b acts causally upstream of or within sensory perception of smell [PMID 14611657]
- Or6b2b has olfactory receptor activity [PMID 14611657]
Other statements:
- Or6b2b (located in membrane) [PMID 14611657]